One subsystem of Haecon_GEMv05, a genome-scale metabolic model of Haemonchus contortus: 28 reactions and 42 genes.

1. ethanol:NAD+ oxidoreductase, EC 1.1.1.1, 1.1.1.71
   ethanol + NAD+ → acetaldehyde + H+ + NADH  (cytosol)
   Genes: V3C99_015227 or V3C99_016776
   Evidence: PMID 10868354, 12491384, 12818203, 14674758, 15289102, 15299346, 15327949, 15682493, 15713978

2. Ethanol:NADP+ oxidoreductase, EC 1.1.1.2
   ethanol + NADP+ → acetaldehyde + H+ + NADPH  (cytosol)
   Genes: V3C99_000626 or V3C99_006736 or V3C99_007720

3. Acetate:CoA ligase (AMP-forming), EC 6.2.1.1
   acetate + ATP + CoA → acetyl-CoA + AMP + PPi  (cytosol)
   Genes: V3C99_001327
   Evidence: PMID 10843999, 11150295, 2884217, 4737256, 5995

4. ATP:acetate adenylyltransferase, EC 6.2.1.1
   acetate + ATP + H+ → acetyl adenylate + PPi  (cytosol)
   Genes: V3C99_001327
   Evidence: PMID 10843999, 14086739, 238571, 2901103

5. acetyl adenylate:CoA acetyltransferase, EC 6.2.1.1
   acetyl adenylate + CoA → acetyl-CoA + AMP + H+  (cytosol)
   Genes: V3C99_001327
   Evidence: PMID 10843999, 14086739, 238571, 2901103

6. (S)-Lactate:NAD+ oxidoreductase, EC 1.1.1.27
   H+ + NADH + pyruvate ⇌ L-lactate + NAD+  (peroxisome)
   Genes: V3C99_013569 or V3C99_013570
   Evidence: PMID 12042361, 17045662, 7449128, 9927705, 25247702

7. Acetaldehyde:NAD+ oxidoreductase, EC 1.2.1.3
   acetaldehyde + H2O + NAD+ → acetate + 2 H+ + NADH  (mitochondria)
   Genes: V3C99_001141 or V3C99_001712 or V3C99_013685 or V3C99_013686

8. 2-phospho-D-glycerate hydro-lyase (phosphoenolpyruvate-forming), EC 4.2.1.11
   2-phospho-D-glycerate ⇌ H2O + PEP  (cytosol)
   Genes: V3C99_011208
   Evidence: PMID 3536714, 7357031

9. ATP:pyruvate 2-O-phosphotransferase, EC 2.7.1.40
   ADP + H+ + PEP → ATP + pyruvate  (cytosol)
   Genes: V3C99_004969 or V3C99_004970 or V3C99_004974
   Evidence: PMID 1009117, 7154942

10. (S)-Lactate:NAD+ oxidoreductase, EC 1.1.1.27
   H+ + NADH + pyruvate ⇌ L-lactate + NAD+  (cytosol)
   Genes: V3C99_013569 or V3C99_013570
   Evidence: PMID 12042361, 17045662, 7449128, 9927705

11. ATP:3-phospho-D-glycerate 1-phosphotransferase, EC 2.7.2.3
   1,3-bisphospho-D-glycerate + ADP ⇌ 3-phospho-D-glycerate + ATP  (cytosol)
   Genes: V3C99_018966 or V3C99_018967
   Evidence: PMID 367367, 4203909

12. D-glyceraldehyde-3-phosphate:NAD+ oxidoreductase (phosphorylating), EC 1.2.1.12
   1,3-bisphospho-D-glycerate + H+ + NADH ⇌ D-glyceraldehyde 3-phosphate + NAD+ + Pi  (cytosol)
   Genes: V3C99_010571
   Evidence: PMID 12027953, 14993695, 3370218, 7144574

13. D-fructose-1,6-bisphosphate D-glyceraldehyde-3-phosphate-lyase (glycerone-phosphate-forming), EC 4.1.2.13
   DHAP + D-glyceraldehyde 3-phosphate ⇌ fructose-1,6-bisphosphate  (cytosol)
   Genes: V3C99_002102 or V3C99_002103 or V3C99_002104 or V3C99_002108 or V3C99_002428
   Evidence: PMID 10641038, 10797566, 12417303, 12676688, 1392515, 2752067

14. D-Fructose-1,6-bisphosphate 1-phosphohydrolase, EC 3.1.3.11
   fructose-1,6-bisphosphate + H2O → fructose-6-phosphate + Pi  (cytosol)
   Genes: V3C99_017303 or V3C99_017304
   Evidence: PMID 15295071, 214743, 3032541

15. ATP:D-fructose-6-phosphate 1-phosphotransferase, EC 2.7.1.11
   ATP + fructose-6-phosphate → ADP + fructose-1,6-bisphosphate + H+  (cytosol)
   Genes: V3C99_017204
   Evidence: PMID 12049998, 5667967

16. UTP:D-fructose-6-phosphate 1-phosphotransferase, EC 2.7.1.11
   fructose-6-phosphate + UTP → fructose-1,6-bisphosphate + H+ + UDP  (cytosol)
   Genes: V3C99_017204
   Evidence: PMID 11945275, 4276999

17. D-glucose-6-phosphate aldose-ketose-isomerase, EC 5.3.1.9
   fructose-6-phosphate ⇌ glucose-6-phosphate  (cytosol)
   Genes: V3C99_004334
   Evidence: PMID 2272676, 2843500

18. alpha-D-glucose 1,6-phosphomutase, EC 5.4.2.2, 5.4.2.5, 5.4.2.6, 5.2.2.2
   glucose-1-phosphate ⇌ glucose-6-phosphate  (cytosol)
   Genes: V3C99_000120 or V3C99_013265
   Evidence: PMID 600270

19. D-glyceraldehyde-3-phosphate aldose-ketose-isomerase, EC 5.3.1.1
   DHAP ⇌ D-glyceraldehyde 3-phosphate  (cytosol)
   Genes: V3C99_012447
   Evidence: PMID 1168838, 15262334, 15522269, 1959537, 2339591

20. MAR08360, EC 1.11.1.6
   ethanol + H2O2 → acetaldehyde + 2 H2O  (peroxisome)
   Genes: V3C99_013368 or V3C99_013370 or V3C99_013371

21. Glycerol-3-Phosphate Dehydrogenase (FAD), Mitochondrial, EC 1.1.5.3, 1.1.99.5
   FAD [mitochondria] + sn-glycerol-3-phosphate [cytosol] → DHAP [cytosol] + FADH2 [mitochondria]
   Genes: V3C99_003658
   Evidence: PMID 11955283, 2115809, 2923620, 3338458, 340460, 8401296, 8549872, 8579375, 9171333, 9244403, 9559543, 11385633

22. sedoheptulose 1,7-bisphosphate D-glyceraldehyde-3-phosphate-lyase, EC 4.1.2.13
   DHAP + erythrose-4-phosphate → sedoheptulose-1,7-bisphosphate  (cytosol)
   Genes: V3C99_002102 or V3C99_002103 or V3C99_002104 or V3C99_002108 or V3C99_002428
   Evidence: PMID 10214945, 2198022, 4052378, 4084320, 6952783

23. MAR20035, EC 5.1.3.3
   alpha-D-glucose → beta-D-glucose  (nucleus)
   Genes: V3C99_013794

24. MAR20036, EC 5.1.3.3
   alpha-D-glucose → beta-D-glucose  (cytosol)
   Genes: V3C99_013794

25. D-glucose 1-epimerase, EC 5.1.3.3
   beta-D-glucose ⇌ glucose  (cytosol)
   Genes: V3C99_013794

26. ATP:D-glucose 6-phosphotransferase, EC 2.7.1.1, 2.7.1.2, 2.7.1.147
   ATP + glucose → ADP + glucose-6-phosphate + H+  (cytosol)
   Genes: V3C99_005244 or V3C99_005245 or V3C99_007431
   Evidence: PMID 16906315, 7061426, 7150652, 8717435

27. MAR20069
   2-(alpha-hydroxyethyl)thiamine-diphosphate + lipoamide → S-acetyldihydrolipoamide + thiamin-PP  (mitochondria)
   Genes: V3C99_008217 and V3C99_013633 and V3C99_015236

28. acetyl-CoA:enzyme N6-(dihydrolipoyl)lysine S-acetyltransferase, EC 2.3.1.12
   CoA + S-acetyldihydrolipoamide → acetyl-CoA + dihydrolipoamide  (mitochondria)
   Genes: V3C99_015236
   Evidence: PMID 12108679, 14741190

Genes: V3C99_015227, V3C99_016776, V3C99_000626, V3C99_006736, V3C99_007720, V3C99_001327, V3C99_013569, V3C99_013570, V3C99_001141, V3C99_001712, V3C99_013685, V3C99_013686, V3C99_017204, V3C99_002102, V3C99_002103, V3C99_002104, V3C99_002108, V3C99_002428, V3C99_004969, V3C99_004970, V3C99_004974, V3C99_011208, V3C99_018966, V3C99_018967, V3C99_010571, V3C99_017303, V3C99_017304, V3C99_004334, V3C99_012447, V3C99_005244, V3C99_005245, V3C99_007431, V3C99_000120, V3C99_013265, V3C99_015236, V3C99_013794, V3C99_013368, V3C99_013370, V3C99_013371, V3C99_003658, V3C99_008217, V3C99_013633

Subsystem: Glycolysis / Gluconeogenesis